Pathway figure: SOS signalling pathway (salt overly sensitive)
Paper: Coevolutionary Patterns in SOS1 and NHX1: Insights into Plant Ion Homeostasis Proteins. Mario X. Ruiz-González, et al. Int J Mol Sci. 2025 Oct;26(19). PMC12525166, F1
Text mining of the figure suggests these Homo sapiens genes: SOS2, SOS1

Caption: SOS signalling pathway (salt overly sensitive). Salt stress is perceived at the membrane level (PM, plasmatic membrane), leading to an increase in cytosolic Ca2+ concentration ([Ca2+](cyt)), which is detected by the calcium sensor SOS3. SOS3 both recruits the SOS1 antiporter to the membrane and forms the SOS3/SOS2 kinase complex, which, upon phosphorylation, activates the membrane-bound SOS1 antiporter. SOS2 can also regulate the activity of the NHX1 antiporter by promoting Na+ efflux in exchange for H+. AKT1, Arabidopsis K+ Transporter 1
